Recon3D: Exchange/demand reaction
Organism: Homo sapiens
3 reactions and 3 genes.

reaction | equation | compartment | EC | gene rule | PMID
MI1Pt: Transport of Myo-Inositol 1-Phosphate, Proton Symport | H+ [extracellular space] + 1D-myo-Inositol 1-phosphate [extracellular space] ⇌ H+ [cytosol] + 1D-myo-Inositol 1-phosphate [cytosol] | several | - | - | -
ACER12r: Alkaline Ceramidase 1 (Acer1) Or Alkaline Ceramidase 3 (Acer3) | Dihydroceramide (homo sapiens) + H2O → Rtotal c + Sphinganine | endoplasmic reticulum | - | ACER1 or ACER3 | -
ACER21g: Alkaline Ceramidase 2 (Acer2) Or Alkaline Ceramidase 3 (Acer3) | Ceramide (homo sapiens) + H2O → Rtotal c + Sphingosine cytosol | golgi apparatus | - | ACER2 or ACER3 | -

Genes: ACER1, ACER3, ACER2